ROCK1 (Rho-associated, coiled-coil containing protein kinase 1)
Signalling relations curated in SPIKE. Organism: Homo sapiens.

- Member of: ROCK1/2 (family)
- Upstream: CASP3 activates (+) ROCK1 by proteolytic processing [Sebbagh 2001, PMID 11283607]
- Upstream: ATM regulates (effect not stated) ROCK1 by phosphorylation [Matsuoka 2007, PMID 17525332]
- Upstream: RHOA activates (+) ROCK1 [Glotzer 2005, PMID 15774750]
- Upstream: MIR146A inhibits (-) ROCK1 [Lin 2008, PMID 18174313]
- Downstream: ROCK1 activates (+) DAPK3 by phosphorylation [Hagerty 2007, PMID 17158456]
- Downstream: ROCK1 activates (+) RLC (nonmuscle) by phosphorylation, acting on MYL12A [Sebbagh 2001, PMID 11283607] [Amano 1996, PMID 8702756]
- Downstream: ROCK1 activates (+) LIMK2 by phosphorylation [Ohashi 2000, PMID 10652353]
- Downstream: ROCK1 activates (+) LIMK1 by phosphorylation [Sumi 2001, PMID 11018042]
- Downstream: ROCK1 inhibits (-) CDC25A by phosphorylation [Bhowmick 2003, PMID 14657354]
- Downstream: ROCK1 activates (+) Myo-II, acting on MYH10 [Glotzer 2005, PMID 15774750]
- Downstream: ROCK1 inhibits (-) myosin phosphatase by phosphorylation, acting on PPP1CA [LaMonica 2009, PMID 19306866]
- Downstream: ROCK1 activates (+) PFN2 by phosphorylation [Da Silva 2003, PMID 14517206]
- Interacts with: CDC25A [PMID 14657354]; SMAD2 (Y2H) [PMID 15231748]; RHOA (Y2H) [PMID 9535835, 14660612, 17145710]; TSG101 (Y2H) [PMID 17853893]